Peptidoglycan recycling in Brucella suis biovar 1 (strain 1330)

Class: Cell wall biogenesis

Member: Anhydro-N-acetylmuramic acid kinase, gene anmK (BR0927), UniProt Q8G104, EC 2.7.1.170
  1,6-anhydro-N-acetyl-beta-muramate + ATP + H2O = N-acetyl-D-muramate 6-phosphate + ADP + H(+) [RHEA:24952]
  Evidence for the pathway: by sequence model
